Cytokine signaling inhibition on inflammation-driven tissue remodeling
Effects of cytokine signaling inhibition on inflammation-driven tissue remodeling. Rebecca Bignold, et al. Curr Res Pharmacol Drug Discov. 2021;2:100023. PMC8663982, F2

IL-1 family signaling pathways in fibrosis and the mechanism of action of IL-1 pathway inhibitors.

Possible Homo sapiens genes, matched automatically to the figure's text: NLRP3, IRAK1, TLR4, MIR487B, TAB2, TAB1, TRAF6
